Curated chemical-gene interactions, Comparative Toxicogenomics Database
Organism: Rattus norvegicus

The compound results in increased expression of protein:
- Abcc3, Akr1b15, Akr7a3, Aldh1a1, Alox15, Anxa5, Anxa7, Arih1, Arsa, Ash2l, Basp1, Blvrb, C9h2orf69, Cbr1, Ceacam1, Chid1, Colec10, Comtd1, Cryl1, Cyp1a1, Cyp1a2, Cyp2b12, Cyp2b2, Cyp2c6, Cyp4f1, Dgka, Entpd5, Ephx1, Epn3, F9, Frmd4b, G6pd, Gsta2, Gsta3, Gstm1, Gsta4, Gstm2, Gsta5, Hibch, Glyatl2, Ldhd, Lyrm9, Map2k5, Me1, Minar2, Mob4, Mptx1, Mtx3, Nap1l1, Nfu1, Nphp3, Npl, Orm1, Pgrmc1, Pir, Ppargc1a, Psmb5, Rexo2, Rgs22, Rhbg, S100g, Scpep1, Selenbp1, Serpina3c, Supt4h1, Tf, Tgm1, Ttc7a, Ttr, Tubb6, UGT1A6, Ugt1a7c, Ugt2b, Ugt2b1, Ugt2b15, Vnn1 (PMID 32172948)

The compound results in decreased expression of protein:
- Abca8a, Acsm5, Aldh1b1, Apcs, Atp2a1, Atp5mc2, Cdh5, Ces2e, Cyp3a9, Dcn, Depdc7, Dock6, Fabp1, Fth1, Gchfr, Gldc, Gls2, Gpx1, Gstm3, H1f0, Hal, Igh-6, Klhdc3, Kmo, Naprt, Nr1h4, Ppara, Slc25a13, Slco1a4, Srd5a1, Sult1c3, Sult2a1, Tmem176a (PMID 32172948)

The compound results in increased expression of mRNA:
- Cyp11b1, Slc18a2, Slc6a2 (PMID 30889421)

The compound results in decreased activity of protein:
- Slc6a2, Slc6a3 (PMID 17555897)

The compound results in decreased expression of mRNA:
- Cyp17a1 (PMID 30889421)

Interactions in context:
- [the compound results in decreased activity of SLC6A2 protein] which results in decreased uptake of Norepinephrine (PMID 17555897)
- the compound inhibits the reaction [(1R-(exo,exo))-3-(4-fluorophenyl)-8-methyl-8- azabicyclo(3.2.1)octane-2-carboxylic acid, methyl ester binds to SLC6A3 protein] (PMID 17555897)
- [the compound results in decreased activity of SLC6A3 protein] which results in decreased uptake of Dopamine (PMID 17555897)

Effects on cell and tissue processes:
- [the compound affects intestinal absorption] which results in increased uptake of geniposide, in Intestines (PMID 24914900)
- [the compound results in increased negative regulation of corticotropin-releasing hormone secretion] which results in decreased secretion of CRH protein, in Adrenal Glands, Serum (PMID 30889421)
- [the compound results in increased positive regulation of cortisol secretion] which results in increased abundance of Hydrocortisone, in Adrenal Glands, Serum (PMID 30889421)
- [the compound results in increased positive regulation of norepinephrine secretion] which results in increased abundance of Norepinephrine, in Adrenal Glands, Serum (PMID 30889421)

Compound: Cullen corylifolium extract (MeSH C000612485)
